MBD3 (Homo sapiens): relations recorded in Comparative Toxicogenomics Database
Pathway Commons computed the links between genes from records about chemicals. Many just mean that two genes share a chemical or a treatment in the cited papers.

MBD3 has its state changed by OGA.
MBD3 is affected by 2,2',4,4'-Tetrabromodiphenyl ether [PMID 31675489]; 2,4,6-tribromophenol [PMID 31675489]; 4,4'-sulfonyldiphenol [PMID 31601247]; 5-aza-2'-deoxycytidine [PMID 17908484]; Arsenic Trioxide [PMID 22521957]; Copper [PMID 20971185]; FR900359 [PMID 37730182]; Selenium [PMID 19244175]; aflatoxin B1 [PMID 30157460]; auramine O [PMID 28722353]; benzo[e]pyrene [PMID 30157460]; bisphenol A [PMID 25181051, 30816183, 31675489, 33296240, 33670352, 37567409]; cadmium atom [PMID 35301059]; cisplatin [PMID 27392435]; copper(II) sulfate [PMID 19549813]; cyclosporin A [PMID 25562108]; decabromodiphenyl ether [PMID 31675489]; doxorubicin [PMID 29803840]; enzyme inhibitor [PMID 23301498]; fulvestrant [PMID 31601247]; iron dichloride [PMID 35984750]; ivermectin [PMID 32959892]; methapyrilene [PMID 30157460]; sodium arsenite [PMID 34032870]; sulforaphane [PMID 30684530].
MBD3 is affected by tert-butyl hydroperoxide [PMID 15336504]; valproic acid [PMID 21427059, 22083351, 25979313, 29154799]; vorinostat [PMID 22083351]; zebularine [PMID 19459041].